Organisms with evidence: Croton stellatopilosus, Bacillus subtilis subsp. subtilis str. 168, Escherichia coli str. K-12 substr. MG1655, Arabidopsis thaliana, Brucella abortus, Plasmodium falciparum HB3, Solanum lycopersicum, Saccharomyces cerevisiae, Homo sapiens, Saccharolobus shibatae, Halobacterium salinarum NRC-1, Methanocaldococcus jannaschii, Hevea brasiliensis, Penicillium aethiopicum, Methanothermobacter marburgensis str. Marburg, Mentha x piperita, Capsicum annuum, Artemisia annua, Ips pini, Clarkia breweri, Aspergillus stellatus, Ginkgo biloba, Mycobacterium tuberculosis H37Rv, Diaporthe amygdali, Croton sublyratus, Pantoea agglomerans, Rhodobacter capsulatus, Alternaria brassicicola ATCC 96836, Penicillium paxilli ATCC 26601, Aspergillus clavatus, Taxus brevifolia, Taxus chinensis
Source: MetaCyc
The source copy stores no step order; order and directions below are inferred from shared metabolites.

Steps:
1. H+ + pyruvate + D-glyceraldehyde 3-phosphate => 1-deoxy-D-xylulose 5-phosphate + CO2 (EC 2.2.1.7)
   enzyme: 1-deoxy-D-xylulose-5-phosphate synthase [Croton stellatopilosus], encoded by dxs (A7BKB8)
   enzyme: 1-deoxyxylulose-5-phosphate synthase [Bacillus subtilis], encoded by dxs (BSU24270)
   enzyme: 1-deoxy-D-xylulose-5-phosphate synthase [Escherichia coli], encoded by dxs (b0420); cofactors: thiamine diphosphate; inhibited by fluoropyruvate (competitive), methyl-acetylphosphonate (competitive); located in cytosol
   enzyme: 1-deoxy-D-xylulose 5-phosphate synthase [Arabidopsis thaliana], encoded by CLA1 (At4g15560)
2. 1-deoxy-D-xylulose 5-phosphate + NADPH + H+ <=> 2-C-methyl-D-erythritol 4-phosphate + NADP+ (EC 1.1.1.267)
   enzyme: 1-deoxy-D-ribulose 5-phosphate reductoisomerase [Brucella abortus], encoded by DRL (Q2YIM3)
   enzyme: 1-deoxy-D-xylulose 5-phosphate reductoisomerase [Plasmodium falciparum HB3], encoded by DXR (O96693); cofactors: Mg2+, Mn2+; inhibited by fosmidomycin, FR-900098
   enzyme: 1-deoxy-D-xylulose 5-phosphate reductoisomerase [Escherichia coli], encoded by dxr (b0173); cofactors: NADPH, Mn2+; inhibited by fosmidomycin; located in cytosol
   enzyme: 1-deoxy-D-xylulose 5-phosphate reductoisomerase [Arabidopsis thaliana], encoded by DXR (At5g62790); inhibited by fosmidomycin; located in chloroplast
   enzyme: 1-deoxy-D-xylulose 5-phosphate reductoisomerase [Croton stellatopilosus], encoded by MEPS (A4L795)
3. H+ + 2-C-methyl-D-erythritol 4-phosphate + CTP => 4-(cytidine 5'-diphospho)-2-C-methyl-D-erythritol + diphosphate (EC 2.7.7.60)
   enzyme: 2-C-methyl-D-erythritol 4-phosphate cytidylyltransferase [Escherichia coli], encoded by ispD (b2747); cofactors: Mg2+; located in cytosol
   enzyme: 4-diphosphocytidyl-2C-methyl-D-erythritol synthase [Arabidopsis thaliana], encoded by MCT (At2g02500); activated by Ni2+, Ca2+, Co2+, Mn2+, Mg2+
4. 4-(cytidine 5'-diphospho)-2-C-methyl-D-erythritol + ATP => H+ + 2-phospho-4-(cytidine 5'-diphospho)-2-C-methyl-D-erythritol + ADP (EC 2.7.1.148)
   enzyme: 4-diphosphocytidyl-2-C-methyl-D-erythritol kinase [Solanum lycopersicum], encoded by YchB (P93841); activated by Mg2+
   enzyme: 4-(cytidine 5'-diphospho)-2-C-methyl-D-erythritol kinase [Escherichia coli], encoded by ispE (b1208); cofactors: Mg2+; located in cytosol
5. 2-phospho-4-(cytidine 5'-diphospho)-2-C-methyl-D-erythritol => 2-C-methyl-D-erythritol-2,4-cyclodiphosphate + CMP (EC 4.6.1.12)
   enzyme: 2C-methyl-D-erythritol 2,4-cyclodiphosphate synthase [Arabidopsis thaliana], encoded by IspF (At1g63970)
   enzyme: 2-C-methyl-D-erythritol 2,4-cyclodiphosphate synthase [Escherichia coli], encoded by ispF (b2746); cofactors: Mn2+; located in cytosol
6. 2-C-methyl-D-erythritol-2,4-cyclodiphosphate + a reduced flavodoxin => (E)-4-hydroxy-3-methylbut-2-en-1-yl diphosphate + an oxidized flavodoxin + H2O + H+ (EC 1.17.7.3)
   enzyme: 1-hydroxy-2-methyl-2-(E)-butenyl 4-diphosphate synthase [Escherichia coli], encoded by ispG (b2515); cofactors: a [4Fe-4S] iron-sulfur cluster, Mn2+; located in cytosol
7. (E)-4-hydroxy-3-methylbut-2-en-1-yl diphosphate + 2 reduced ferredoxin [iron-sulfur] cluster + 2 H+ => prenyl diphosphate + 2 oxidized ferredoxin [iron-sulfur] cluster + H2O (EC 1.17.7.4)
   enzyme: dimethylallyl-diphosphate:NAD(P)+ oxidoreductase [Escherichia coli], encoded by ispH (b0029); cofactors: FAD, Co2+; activated by pamidronate; inhibited by EDTA; located in cytosol
   enzyme: dimethylallyl-diphosphate:NAD(P)+ oxidoreductase [Arabidopsis thaliana], encoded by IspH (At4g34350); located in plastid stroma
8. prenyl diphosphate <=> isopentenyl diphosphate (EC 5.3.3.2)
   enzyme: IPP isomerase [Saccharomyces cerevisiae], encoded by IDI1 (YPL117C); located in cytoplasm
   enzyme: isopentenyl diphosphate isomerase [Arabidopsis thaliana], encoded by IPP2 (At3g02780), IPP1 (At5g16440)
   enzyme: isopentenyl-diphosphate delta-isomerase [Homo sapiens], encoded by IDI1 (Q13907); activated by Mg2+ (allosteric); located in peroxisome
   enzyme: isopentenyl-diphosphate Δ-isomerase [Escherichia coli], encoded by idi (b2889); cofactors: Zn2+, Mg2+; inhibited by bromohydrin of isopentenyl pyrophosphate, iodoacetamide; located in cytosol
   enzyme: isopentenyl-diphosphate delta-isomerase [Homo sapiens], encoded by IDI2 (Q9BXS1); located in peroxisome
   enzyme: isopentenyl-diphosphate δ-isomerase [Sulfolobus shibatae], encoded by fni (J5U23_00185); cofactors: Mg2+, FMN
   enzyme: isopentenyl pyrophosphate isomerase, gene not recorded
   enzyme: IPP isomerase [Halobacterium sp. NRC-1], encoded by idiA (A0A4D6GUU4)
   enzyme: IPP isomerase [Methanocaldococcus jannaschii], encoded by fni (MJ0862)
9. (E)-4-hydroxy-3-methylbut-2-en-1-yl diphosphate + 2 reduced ferredoxin [iron-sulfur] cluster + 2 H+ => isopentenyl diphosphate + 2 oxidized ferredoxin [iron-sulfur] cluster + H2O (EC 1.17.7.4)
   enzyme: isopentenyl-diphosphate:NAD(P)+ oxidoreductase [Arabidopsis thaliana], encoded by IspH (At4g34350); located in plastid stroma
   enzyme: isopentenyl-diphosphate:NAD(P)+ oxidoreductase [Escherichia coli], encoded by ispH (b0029); cofactors: FAD, Co2+; located in cytosol
   follows step 6
10. prenyl diphosphate + isopentenyl diphosphate => geranyl diphosphate + diphosphate (EC 2.5.1.1)
   enzyme: dimethylallyltransferase [Saccharomyces cerevisiae], encoded by FPP1 (YJL167W); located in cytoplasm
   enzyme: dimethylallyltransferase [Homo sapiens], encoded by FDPS (P14324); cofactors: Mg2+
   enzyme: geranyl pyrophosphate synthase [Hevea brasiliensis], encoded by hbgg (Q94ID7)
   enzyme: geranyl diphosphate synthase [Penicillium aethiopicum], encoded by VrtD (D7PHZ5)
   enzyme: geranylpyrophosphate synthase [Arabidopsis thaliana], encoded by GPPS (At2g34630); located in chloroplast
   enzyme: dimethylallyltranstransferase [Methanothermobacter marburgensis], encoded by idsA (MTBMA_c05390); activated by Mn2+ (allosteric), Mg2+ (allosteric)
   enzyme: geranyl pyrophosphate synthase [Mentha x piperita], encoded by GPPS-lsu (Q9SBR3) + GPPS-ssu (Q9SBR4); inhibited by zoledronate (competitive), pamidronate, minodronate (competitive), alendronate, herbicide 14A, risedronate
   enzyme: geranyl diphosphate synthase, gene not recorded (protein GPPS.SSU + GPPS.LSU)
   enzyme: geranyl diphosphate synthase, gene not recorded (protein stellata-2,6,19-triene synthase); cofactors: Mg2+
   enzyme: geranyl pyrophosphate synthase [Capsicum annuum], encoded by GGPPS (P80042)
   enzyme: dimethylallyltransferase [Homo sapiens], encoded by GGPS1 (O95749)
   enzyme: dimethylallyltranstransferase [Artemisia annua], encoded by FPS1 (CTI12_AA043570)
   enzyme: dimethylallyltranstransferase [Arabidopsis thaliana], encoded by FPS1 (At5g47770)
   enzyme: geranyl diphosphate synthase [Escherichia coli], encoded by ispA (b0421); cofactors: Mg2+; inhibited by iodoacetamide; located in cytosol
   enzyme: geranyl diphosphate synthase [Ips pini], encoded by GPPS (Q58GE8)
   enzyme: geranyl diphosphate synthase [Clarkia breweri], encoded by GPPS.LSU, GPPS.SSU
   enzyme: geranyl diphosphate synthase [Aspergillus stellatus], encoded by Stl-SS
   follows step 7, 8
11. geranyl diphosphate + isopentenyl diphosphate => (2E,6E)-farnesyl diphosphate + diphosphate (EC 2.5.1.10)
   enzyme: farnesyl diphosphate synthase, gene not recorded (protein stellata-2,6,19-triene synthase); cofactors: Mg2+
   enzyme: ω,E,E-farnesyl diphosphate synthase [Homo sapiens], encoded by GGPS1 (O95749)
   enzyme: ω,E,E-farnesyl diphosphate synthase [Ginkgo biloba], encoded by FPS (Q5YJK5); located in cytosol
   enzyme: ω,E,E-farnesyl diphosphate synthase [Mycobacterium tuberculosis], encoded by Rv3398c; cofactors: Mg2+
   enzyme: ω,E,E-farnesyl diphosphate synthase [Capsicum annuum], encoded by GGPPS (P80042)
   enzyme: ω,E,E-farnesyl diphosphate synthase [Arabidopsis thaliana], encoded by FPS1 (At5g47770), FPS2 (At4g17190)
   enzyme: ω,E,E-farnesyl diphosphate synthase [Methanothermobacter marburgensis], encoded by idsA (MTBMA_c05390); activated by Mg2+ (allosteric), Mn2+ (allosteric)
   enzyme: farnesyl diphosphate synthase [Escherichia coli], encoded by ispA (b0421); cofactors: Mg2+; inhibited by iodoacetamide; located in cytosol
   enzyme: ω,E,E-farnesyl diphosphate synthase [Homo sapiens], encoded by FDPS (P14324); cofactors: Mg2+
   enzyme: farnesyl pyrophosphate synthase [Hevea brasiliensis], encoded by hbgg (Q94ID7)
   enzyme: farnesyl diphosphate synthase, gene not recorded (protein phomopsene synthase)
   enzyme: ω,E,E-farnesyl diphosphate synthase [Saccharomyces cerevisiae], encoded by FPP1 (YJL167W); located in cytoplasm
   enzyme: farnesyl diphosphate synthase [Solanum lycopersicum], encoded by LeFPS1 (O65004); cofactors: Mg2+
   enzyme: farnesyl diphosphate synthase [Diaporthe amygdali], encoded by PS
   enzyme: farnesyl diphosphate synthase [Aspergillus stellatus], encoded by Stl-SS
   follows step 9, 8
12. (2E,6E)-farnesyl diphosphate + isopentenyl diphosphate => geranylgeranyl diphosphate + diphosphate (EC 2.5.1.29)
   enzyme: ω,E,E,E-geranyl-geranyl diphosphate synthase [Methanothermobacter marburgensis], encoded by idsA (MTBMA_c05390); activated by Mn2+ (allosteric), Mg2+ (allosteric)
   enzyme: farnesyltranstransferase [Homo sapiens], encoded by GGPS1 (O95749)
   enzyme: geranylgeranyl pyrophosphate synthase [Arabidopsis thaliana], encoded by GGPS3 (At3g14550), GGPS1 (At4g36810); located in chloroplast, etioplast
   enzyme: geranylgeranyl diohosphate synthase, gene not recorded (protein phomopsene synthase)
   enzyme: geranylgeranyl pyrophosphate synthase [Arabidopsis thaliana], encoded by GGPS2 (At2g23800), GGPS4 (At2g18640); located in endoplasmic reticulum
   enzyme: geranylgeranyl pyrophosphate synthase [Croton sublyratus], encoded by GGPP (Q9SSU0)
   enzyme: geranylgeranyl diphosphate synthase [Pantoea agglomerans], encoded by crtE (P22873)
   enzyme: farnesyltranstransferase [Rhodobacter capsulatus], encoded by crtE (RCAP_rcc00684)
   enzyme: geranylgeranyl pyrophosphate synthase [Capsicum annuum], encoded by GGPPS (P80042)
   enzyme: geranylgeranyl pyrophosphate synthase [Hevea brasiliensis], encoded by hbgg (Q94ID7)
   enzyme: farnesyltranstransferase [Saccharomyces cerevisiae], encoded by BTS1 (YPL069C)
   enzyme: fusicoccadiene synthase [Diaporthe amygdali], encoded by PaDC4:GGS (A2PZA5)
   enzyme: geranylgeranyl diphosphate synthase [Alternaria brassicicola ATCC 96836], encoded by FS (C9K2Q3)
   enzyme: geranylgeranyl pyrophosphate synthase [Arabidopsis thaliana], encoded by GGPS6 (At1g49530); located in mitochondrion
   enzyme: geranylgeranyl diphosphate synthase [Penicillium paxilli ATCC 26601], encoded by paxG (Q9C446); located in peroxisome
   enzyme: geranylgeranyl diphosphate synthase [Aspergillus clavatus], encoded by OC (ACLA_076850); cofactors: Mg2+
   enzyme: geranylgeranyl diphosphate synthase, gene not recorded (protein stellata-2,6,19-triene synthase); cofactors: Mg2+
   enzyme: geranylgeranyl pyrophosphate synthase [Diaporthe amygdali], encoded by PS
   enzyme: geranylgeranyl pyrophosphate synthase [Aspergillus stellatus], encoded by Stl-SS
   follows step 9, 8
13. geranylgeranyl diphosphate => diphosphate + taxa-4,11-diene (EC 4.2.3.17)
   enzyme: taxadiene synthase [Taxus brevifolia], encoded by TDC1 (Q41594)
   enzyme: taxadiene synthase [Taxus wallichiana], encoded by TDC1 (KI387_028840)

Genes (54): dxs, CLA1, DRL, DXR, dxr, MEPS, ispD, MCT, YchB, ispE, IspF, ispF, ispG, ispH, IspH, IDI1, IPP2, idi, IDI2, fni, IPP1, idiA, FPP1, FDPS, hbgg, VrtD, GPPS, idsA, GPPS-lsu, GPPS-ssu, GGPPS, GGPS1, FPS1, ispA, GPPS.LSU, GPPS.SSU, Stl-SS, FPS, Rv3398c, FPS2, LeFPS1, PS, GGPS3, GGPS2, GGPP, crtE, BTS1, PaDC4:GGS, FS, GGPS6, paxG, OC, GGPS4, TDC1

Pathway name: taxadiene biosynthesis (engineered)

Identifier: PWY-7392
Pathway class: Diterpenoid Biosynthesis
Sub-pathways: geranylgeranyl diphosphate biosynthesis; methylerythritol phosphate pathway I; trans, trans-farnesyl diphosphate biosynthesis
Linked pathways: pyruvate -> Glycolysis; D-glyceraldehyde 3-phosphate -> Glycolysis
Expected taxonomic range: Archaea; Eukaryota; Bacteria
Expected taxonomic range: Archaea; Eukaryota; Bacteria
Key reactions: farnesyl diphosphate synthase; 1-hydroxy-2-methyl-2-(E)-butenyl 4-diphosphate synthase
